# Salmeterol xinafoate (JAN/USP)
KEGG drug D00687
Also called: Serevent (TN)

## Properties
  Formula: C25H37NO4. C11H8O3
  Exact mass: 603.3196
  Mol weight: 603.74

## Efficacy
  Bronchodilator, beta2-Adrenergic receptor agonist

## Diseases
  Asthma
  Chronic obstructive pulmonary disease

## Targets
  ADRB2

## Pathways of the targets
  Calcium signaling pathway (hsa04020)
  cAMP signaling pathway (hsa04024)
  Neuroactive ligand-receptor interaction (hsa04080)

## Metabolism
  Enzyme: CYP3A4

## Class
  Cardiovascular agent
  DG01456  Adrenergic receptor agonist
  DG01455  beta-Adrenergic receptor agonist
  DG01452  beta2-Adrenergic receptor agonist
  Metabolizing enzyme substrate
  DG01633  CYP3A/CYP3A4 substrate
  DG02913  CYP3A4 substrate

## Classification
  Anatomical Therapeutic Chemical (ATC) classification > R RESPIRATORY SYSTEM > R03 DRUGS FOR OBSTRUCTIVE AIRWAY DISEASES > R03A ADRENERGICS, INHALANTS > R03AC Selective beta-2-adrenoreceptor agonists > R03AC12 Salmeterol
  USP drug classification > Respiratory Tract/Pulmonary Agents > Bronchodilators, Sympathomimetic > Salmeterol
  Therapeutic category of drugs in Japan > 2  Agents affecting individual organs > 22  Respiratory organ agents > 225  Bronchodilators > 2259  Others
  Drug groups > Cardiovascular agent > DG01456  Adrenergic receptor agonist > DG01455  beta-Adrenergic receptor agonist > DG01452  beta2-Adrenergic receptor agonist > DG01051  Salmeterol
  Drug groups > Metabolizing enzyme substrate > DG01633  CYP3A/CYP3A4 substrate > DG02913  CYP3A4 substrate > DG01051  Salmeterol
  Target-based classification of drugs > G Protein-coupled receptors > Rhodopsin family > Adrenaline > ADRB2
  New drug approvals in Japan [br08318.html] > Drugs with new active ingredients
  Drug metabolizing enzymes and transporters [br08309.html] > Drug metabolizing enzymes

## Comment
  Phenethylamine derivative
  Therapeutic category: 2259
  ATC code: R03AC12
  Chemical structure group: DG01051
  Product (DG01051): D00687<JP/US>
  Product (mixture): D08699<JP/US>

## Cross-references
  CAS: 94749-08-3
  PubChem: 7847753
  ChEBI: 9012
  LigandBox: D00687
  J-GLOBAL: J523.295C
